Reaction: [Protein]-L-threonine <=> [Protein]-(Z)-2-aminobutenoate + H2O
KEGG reaction R13369

Equation:
[Protein]-L-threonine <=> [Protein]-(Z)-2-aminobutenoate + H2O

Compounds:
- H2O (C00001, H2O)
- [Protein]-L-threonine (C19803, C5H8N2O3R2)
- [Protein]-(Z)-2-aminobutenoate (C22956)

Enzymes:
- lanthipeptide synthase (EC 3.13.2.4)

Comment:
- the first step of two-step reaction (see R13368, R13369+R13370)
